MupU-Product (cpd37066) in ModelSEED biochemistry

formula C40H66N3O17PR2S, charge 0; SMILES *[NH2+][C@@H](COP(=O)([O-])OCC(C)(C)[C@@H](O)C(=O)NCCC(=O)NCCSC(=O)CCCCCCCCOC(=O)/C=C(\C)C[C@@H]1OC[C@](O)(CC2OC2[C@@H](C)[C@H](C)O)[C@@H](O)C1=O)C(*)=O

Synonyms: (2E)-4-[(2S,4R,5R)-4,5-dihydroxy-5-({3-[(2S,3S)-3-hydroxybutan-2-yl]oxiran-2-yl}methyl)-3-oxooxan-2-yl]-3-methylbut-2-enoyl-[acp]; mupirocin P-[acp]

MetaCyc MupU-Product

Formed in:
- O2 + 2 H+ + 2 Reduced-ferredoxins + Pseudomonic-Acid-B-ACP <=> 2 H2O + 2 Oxidized-ferredoxins + MupU-Product (rxn47691)
Consumed in:
- H2O + MupU-Product <=> H+ + ACP + (2E)-4-[(2S,4R,5R)-4,5-dihydroxy-5-({3-[(2S,3S)-3-hydroxybutan-2-yl]oxiran-2-yl}methyl)-3-oxooxan-2-yl]-3-methylbut-2-enoate (rxn46411)